CAF16 (SGD:S000001866)
GO-CAM causal activity model. Organism: Saccharomyces cerevisiae S288C.

Annotated activities:
- CAF16 has ATP hydrolysis activity [sequence similarity: PMID 10581358]
- CAF16 acts in regulation of transcription by RNA polymerase II [mutant phenotype: PMID 11113136]
Other statements:
- CAF16 (located in cytoplasm) [high throughput direct assay: PMID 11914276]
- CAF16 (part of CCR4-NOT complex) [direct assay: PMID 11113136]